Class: enzyme

Ligands:
- myriocin (inhibitor, inhibition, selective; human; PMID 7794249)

Target: serine palmitoyltransferase long chain base subunit 2
Family: Serine palmitoyltransferase
Genes: human SPTLC2; mouse Sptlc2; rat Sptlc2